Pathway figure: Telocytes in Fibrosis Diseases: From Current Findings to Future Clinical Perspectives
Paper: Telocytes in Fibrosis Diseases: From Current Findings to Future Clinical Perspectives. Xiao-jiao Wei, et al. Cell Transplant. 2022 Jan-Dec;31:09636897221105252. PMC9235300, F2
Automatic matches of the figure's words to Homo sapiens gene names (unchecked): MTOR, RSPO3, HGF, TGFBR1, LGR5, APC, SMAD2, SMAD3, CTNNB1, SMAD4, CERK, BAX, CDIP1, RUNX2

Caption: Schematic network that integrates the experimentally confirmed signaling pathways and functions of telocytes (TCs) involved in disease occurrence and treatment. ➀ In rat model of renal fibrosis, TCs transplantation can indirectly increase the expression of hepatocyte growth factor (HGF) in vivo, further inhibit TGF-β1/Smad signaling pathway, prevent subsequent epithelial- mesenchymal transition (EMT) process and alleviate renal fibrosis. ➁ In acute lung injury, TCs can reduce pulmonary inflammation and edema and facilitate proliferation and differentiation of airway epithelium by miRNA/ PI3K(p110α)/AKT/mTOR signal pathway. ➂ In calcific aortic valve disease (CAVD), TCs extracellular vesicles injection can reduce valve calcification and inhibit valve interstitial cells apoptosis via transferring miRNA-30b, and then inhibit wnt/β-catenin/Runx2 axis. ➃ In gastrointestinal tract, TCs provide non-epithelial Wnts and R-Spondins 3 for SCs to support proliferation and differentiation by working Wnt /β- catenin signaling pathway. Furthermore, Porcupine (Porcn), Wntless and R-Spondins 3 (RSPO3) in Foxl1- and Gli1-expressing TCs are critical for Wnts secretion and related signaling activation, which nurse SCs function and keep integrity of normal epithelium,,. ➄ TCs provide Wnts and enhance in vitro decidualization and mesenchymal-epithelial transition (MET) of endometrial stromal cells (ESCs) by acting on Wnt /β- catenin signaling pathway. ➅ TCs enhance the proliferation, adhesion and motility of ESCs in vitro by mediated ERK signaling pathway. ➆ TCs enhances classical activated macrophages (M1) differentiation and phagocytosis of pelvic macrophages and inhibits mitochondria-mediated apoptosis by activation NF-κB. ➇ In myocardial infarction (MI), TCs exosomal miRNA-21-5p targeted and silenced the Cdip1 gene and thus down-regulated the activated caspase-3 to inhibit the apoptosis of microvascular endothelial cells, which facilitated angiogenesis and regeneration and improved myocardial function. ➈ In acute respiratory distress syndrome (ARDS), TCs promote proliferation and angiogenesis of vascular endothelial cells by transporting various miRNA and acting on PI3K(p110α)/AKT/mTOR signal pathway in TCs. ➉ In mice model of inflamed lungs, TCs reduce oxidative stress and tissue damage via increased miRNA-146a-5p, then downregulate CREB1/DUOX2 pathway in TCs. EMT: epithelial-mesenchymal transition; LPS: lipopolysaccharide; MET: mesenchymal-epithelial transition; VEGF: vascular endothelial growth factor.
